Caption: Therapeutic targeting of the ribotoxic stress response (RSR) during Shiga toxicity. Depurinated ribosomes are detected by PKR and Hck complexes to initiate the RSR. Signaling cascades involving ZAK and MAP kinases result in the upregulation of inflammatory transcripts and cytokine secretion depending on the intoxicated cell type. Kinase inhibitors targeting the RSR pathway or inhibitors of secreted cytokine activity could modulate Shiga toxicity through reduction of inflammatory cytokine-driven components of disease progression.
Paper: Shiga Toxin Therapeutics: Beyond Neutralization. Gregory Hall, et al. Toxins (Basel). 2017 Sep;9(9):291. PMC5618224, F3
Pathway figure: Therapeutic targeting of the ribotoxic stress response (RSR) during Shiga toxicity
